# ILF3-NR5A2-SERBP1 complex

Organism: Homo sapiens
Source: CORUM
Cell line: Huh7 cells
Purification: coimmunoprecipitation
Reference: PMID 26398198

Subunits (3):
- ILF3 (interleukin enhancer binding factor 3): Interleukin enhancer-binding factor 3
- NR5A2 (nuclear receptor subfamily 5 group A member 2): Nuclear receptor subfamily 5 group A member 2
- SERBP1 (SERPINE1 mRNA binding protein 1): SERPINE1 mRNA-binding protein 1

Synonyms: ILF3-LRH1-SERBP1 complex
Functions: nucleus; DNA-templated transcription
